Organism: Mus musculus
Source: CORUM
Purification: pull down;  two hybrid
Reference: PMID 8955148

Subunits (2):
- Tle3 (transducin-like enhancer of split 3): Transducin-like enhancer protein 3
- Tle5 (TLE family member 5, transcriptional modulator): Amino-terminal enhancer of split 

Complex: Tle3-Aes complex
Tle3/Grg3 and Aes/Grg5 heterodimer represses transcription by interacting with transcription factors, thereby regulating cell proliferation and differentiation.
Synonyms: Grg3b-Grg5 complex
Functions: negative regulation of transcription, DNA-templated; protein binding; regulation of binding; regulation of sequence-specific DNA binding transcription factor activity; nucleus
